MNXR177707: 3-Hydroxypropanal Dehydrogenase

Reaction: NADH (MNXM10) + 2 H(+) (MNXM1) + 3-hydroxypropanoate (MNXM872) = 3-hydroxypropanal (MNXM1526) + NAD(+) (MNXM8) + H2O (WATER)
Mass and charge balanced.
Compounds:
- NADH (MNXM10; chebi:57945), C21H27N7O14P2, charge -2, SMILES NC(=O)C1=CN([C@@H]2O[C@H](COP(=O)([O-])OP(=O)([O-])OC[C@H]3O[C@@H](N4C=NC5=C4N=CN=C5N)[C@H](O)[C@@H]3O)[C@@H](O)[C@H]2O)C=CC1
- H(+) (MNXM1; mnx:PROTON), H, charge 1, SMILES [H+]
- 3-hydroxypropanoate (MNXM872; chebi:16510), C3H5O3, charge -1, SMILES O=C([O-])CCO
- 3-hydroxypropanal (MNXM1526; chebi:17871), C3H6O2, charge 0, SMILES O=CCCO
- NAD(+) (MNXM8; chebi:57540), C21H26N7O14P2, charge -1, SMILES NC(=O)C1=CC=C[N+]([C@@H]2O[C@H](COP(=O)([O-])OP(=O)([O-])OC[C@H]3O[C@@H](N4C=NC5=C4N=CN=C5N)[C@H](O)[C@@H]3O)[C@@H](O)[C@H]2O)=C1
- H2O (WATER; mnx:WATER), H2O, charge 0, SMILES [H]O[H]
EC numbers: 1.2.1.-

The same reaction in each source database:
- BiGG 3HPADHi (3-Hydroxypropanal Dehydrogenase): 3-Hydroxypropanoate + 2 H+ + Nicotinamide adenine dinucleotide - reduced = H2O H2O + Nicotinamide adenine dinucleotide + 3-Hydroxypropanal
- Rhea 59432: 3-hydroxypropanal + NAD(+) + H2O = 3-hydroxypropanoate + NADH + 2 H(+)
- ModelSEED rxn26348 (RXN0-5455.c): H2O + NAD + 3-Hydroxypropanal = NADH + 2 H+ + Hydracrylic acid
